gasdermin-D
KEGG ortholog K20917
Symbol: GSDMD

[Pathways]
- Neutrophil extracellular trap formation (map04613)
- NOD-like receptor signaling pathway (map04621)
- Cytosolic DNA-sensing pathway (map04623)
- Salmonella infection (map05132)

[Functional classification]
- KEGG Orthology (KO) > Brite Hierarchies > Protein families: signaling and cellular processes > Transporters
- Transporters > Other transporters > Pores ion channels

[Genes in model organisms]
- Homo sapiens (human): GSDMD
- Mus musculus (house mouse): Gsdmd
- Rattus norvegicus (rat): Gsdmd

[Cross-references]
- TC: 1.C.123.1.1

[References]
- Shi J et al. Cleavage of GSDMD by inflammatory caspases determines pyroptotic cell death. Nature 526:660-5 (2015) PMID:26375003
